Tentative scheme for luteolin regulation of the IGF-IR signaling pathway in HT-29 human colon cancer cells
Luteolin decreases IGF-II production and downregulates insulin-like growth factor-I receptor signaling in HT-29 human colon cancer cells. Do Young Lim, et al. BMC Gastroenterol. 2012;12:9-9. PMC3298530, Figure 7

A tentative scheme for luteolin regulation of the IGF-IR signaling pathway in HT-29 human colon cancer cells. Luteolin reduces the secretion of IGF-II and levels of IGF-IR mRNA and protein, which leads to a reduction in IGF-IR phosphorylation and a subsequent inhibition of PI3K/Akt and ERK1/2/CDC25c activation. Additionally, luteolin directly inhibits PI3K activity. These changes in IGF-I signaling contribute to luteolin-induced apoptosis and cell cycle arrest in HT-29 cells. *From our previously published results [].

Automatic matches of the figure's words to Homo sapiens gene names (unchecked): IRS1, CDC25C, CCND1, MDM2, CCNB1
